JPH4: pathway-derived functional interactions
Reactome functional interaction network. Organism: Homo sapiens.

JPH4 is acted on by [expression control] ZBTB33.